Caption: Biochemical pathway of DHA biosynthesis. In the endoplasmic reticulum, α-linolenic acid is converted to tetracosahexaenoic acid by the action of elongases and desaturases. Then, in the peroxisome (yellow arrow: electron microscopy of C2C12 myoblasts; provided by Imen Ghzaiel, PhD student), β-oxidation occurs and leads to the synthesis of DHA.
Paper: Involvement of Microglia in Neurodegenerative Diseases: Beneficial Effects of Docosahexahenoic Acid (DHA) Supplied by Food or Combined with Nanoparticles. Karine Charrière, et al. Int J Mol Sci. 2021 Oct;22(19):10639. PMC8508587, F2
Pathway figure: Involvement of Microglia in Neurodegenerative Diseases: Beneficial Effects of Docosahexahenoic Acid (DHA) Supplied by Food or Combined with Nanoparticles
